# methylenetetrahydrofolate reductase [NAD(P)H]
EC 1.5.1.20
Class: Oxidoreductases > Acting on the CH-NH group of donors > With NAD+ or NADP+ as acceptor
Systematic name: 5-methyltetrahydrofolate:NAD(P)+ oxidoreductase
Also called: MTHFR (gene name)

## Reaction
* 5-methyltetrahydrofolate + NAD(P)+ = 5,10-methylenetetrahydrofolate + NAD(P)H + H+

## Reactions in KEGG
* 5-Methyltetrahydrofolate + NADP+ <=> 5,10-Methylenetetrahydrofolate + NADPH + H+ (R01224)
* 5-Methyltetrahydrofolate + NAD+ <=> 5,10-Methylenetetrahydrofolate + NADH + H+ (R07168)

## Substrates
* 5-methyltetrahydrofolate; NAD+; NADP+

## Products
* 5,10-methylenetetrahydrofolate; NADH; NADPH; H+

## Pathways
* One carbon pool by folate (map00670)
* Metabolic pathways (map01100)
* Microbial metabolism in diverse environments (map01120)

## Comment
* A flavoprotein (FAD). The enzyme catalyses the reversible conversion of 5,10-methylenetetrahydrofolate to 5-methyltetrahydrofolate, playing an important role in folate metabolism by regulating the distribution of one-carbon moieties between cellular methylation reactions and nucleic acid synthesis. This enzyme, characterized from Protozoan parasites of the genus Leishmania, is unique among similar characterized eukaryotic enzymes in that it lacks the C-terminal allosteric regulatory domain (allowing it to catalyse a reversible reaction) and uses NADH and NADPH with equal efficiency under physiological conditions. cf. EC 1.5.1.53, methylenetetrahydrofolate reductase (NADPH); EC 1.5.1.54, methylenetetrahydrofolate reductase (NADH); and EC 1.5.7.1, methylenetetrahydrofolate reductase (ferredoxin).

## Orthologs
* methylenetetrahydrofolate reductase [NAD(P)H] (K25009)

## History
* EC 1.5.1.20 created 1978 as EC 1.1.1.171, transferred 1984 to EC 1.5.1.20 (EC 1.7.99.5 incorporated 2005), modified 2005., modified 2021, modified 2023

## References
* Vickers TJ et al. Biochemical and genetic analysis of methylenetetrahydrofolate reductase in Leishmania metabolism and virulence. J Biol Chem 281:38150-8 (2006) PMID:17032644
